Causal activity model. Organism: Saccharomyces cerevisiae S288C.

1. activity of RIO1 [PMID 37263996]
   is causally upstream of or within regulation of kinetochore assembly [PMID 37263996]
2. activity of RIO1 [PMID 37263996]
   is causally upstream of or within step 3 (negative regulation of transcription by RNA polymerase II) [PMID 37263996]
3. negative regulation of transcription by RNA polymerase II
   occurs in: chromosome, centromeric region [PMID 37263996]

Gene products: RIO1

Model: RIO1 reduces RNAPII accessibilty at centromeres and promotes kinetochore assembly